Pathway: pentose phosphate pathway
Organism: Rhizobium leguminosarum bv. trifolii (strain WSM2304)

Class: Carbohydrate degradation

Sub-pathway: D-ribose 5-phosphate from D-ribulose 5-phosphate (non-oxidative stage)
Step 1 of 1: Ribose-5-phosphate isomerase A, gene rpiA (Rleg2_2013), UniProt B5ZRL6, EC 5.3.1.6
  aldehydo-D-ribose 5-phosphate = D-ribulose 5-phosphate [RHEA:14657]
  Function: Catalyzes the reversible conversion of ribose-5-phosphate to ribulose 5-phosphate.
  Evidence for the pathway: by sequence model

Sub-pathway: D-glyceraldehyde 3-phosphate and beta-D-fructose 6-phosphate from D-ribose 5-phosphate and D-xylulose 5-phosphate (non-oxidative stage)
Step 2 of 3: Transaldolase, gene tal (Rleg2_3437), UniProt B5ZQY2, EC 2.2.1.2
  D-sedoheptulose 7-phosphate + D-glyceraldehyde 3-phosphate = D-erythrose 4-phosphate + beta-D-fructose 6-phosphate [RHEA:17053]
  Location: Cytoplasm
  Function: Transaldolase involved in the non-oxidative phase in the pentose phosphate pathway. Catalyzes the reversible conversion of sedoheptulose-7-phosphate and D-glyceraldehyde 3-phosphate into erythrose-4-phosphate and beta-D-fructose 6-phosphate. Transaldolase is important for the balance of metabolites in the pentose-phosphate pathway.
  Evidence for the pathway: by sequence model
